3-benzyl-3,6 -disulfide-6-(hydroxymethyl)-DKP (cpd33021) in ModelSEED biochemistry

formula C12H12N2O3S2, charge 0, mass 296.358; SMILES O=C1N[C@@]2(Cc3ccccc3)SS[C@]1(CO)NC2=O; InChIKey POIIJAAGMGNXLO-RYUDHWBXSA-N

Synonyms: 3-benzyl-3,6 -disulfide-6-(hydroxymethyl)-diketopiperazine; 3-benzyl-3,6 -disulfide-6-(hydroxymethyl)piperazine-2,5-dione

MetaCyc CPD-17050

Formed in:
- O2 + H+ + 3-benzyl-3,6 -disulfanyl- 6-(hydroxymethyl)-DKP <=> H2O2 + 3-benzyl-3,6 -disulfide-6-(hydroxymethyl)-DKP (rxn43576, EC 1.8.3.2)
Consumed in:
- 3-benzyl-3,6 -disulfide-6-(hydroxymethyl)-DKP => N-desmethyl-gliotoxin (rxn47443)